Organism: Ruegeria sp. (strain TM1040) (Silicibacter sp.)

Sub-pathway: protein N(6)-(lipoyl)lysine from octanoyl-[acyl-carrier-protein]
Step 2 of 2: Lipoyl synthase, gene lipA (TM1040_1371), UniProt Q1GGW2, EC 2.8.1.8
  [[Fe-S] cluster scaffold protein carrying a second [4Fe-4S](2+) cluster] + N(6)-octanoyl-L-lysyl-[protein] + 2 oxidized [2Fe-2S]-[ferredoxin] + 2 S-adenosyl-L-methionine + 4 H(+) = [[Fe-S] cluster scaffold protein] + N(6)-[(R)-dihydrolipoyl]-L-lysyl-[protein] + 4 Fe(3+) + 2 hydrogen sulfide + 2 5'-deoxyadenosine + 2 L-methionine + 2 reduced [2Fe-2S]-[ferredoxin] [RHEA:16585]
  Cofactors: [4Fe-4S] cluster
  Location: Cytoplasm
  Evidence for the pathway: by sequence model

Pathway: protein lipoylation via endogenous pathway (protein modification) in Ruegeria sp. (strain TM1040) (Silicibacter sp.).
